MNXR105886: Y+LAT2 Utilized transport

Reaction: L-histidine [side 1] + L-valine [side 2] + Na(+) [side 2] = L-histidine [side 2] + L-valine [side 1] + Na(+) [side 1]
Mass and charge balanced. Transport between compartments.
Compounds:
- L-histidine (MNXM1107769; chebi:57595), C6H9N3O2, charge 0, SMILES [NH3+][C@@H](CC1=CNC=N1)C(=O)[O-]
- L-valine (MNXM199; chebi:57762), C5H11NO2, charge 0, SMILES CC(C)[C@H]([NH3+])C(=O)[O-]
- Na(+) (MNXM27; chebi:29101), Na, charge 1, SMILES [Na+]

The same reaction in each source database:
- BiGG r1975 (Y+LAT2 Utilized transport): Sodium [cytosol] + L-Valine [cytosol] + L-Histidine [extracellular] = L-Histidine [cytosol] + Sodium [extracellular] + L-Valine [extracellular]
- VMH r1975: Sodium [extracellular] + L-histidine [cytosol] + L-valine [extracellular] => Sodium [cytosol] + L-histidine [extracellular] + L-valine [cytosol]
